An enzyme

Reaction
NADH + H+ + 2 monodehydroascorbate = NAD+ + 2 ascorbate

Reactions in KEGG
NAD+ + 2 Ascorbate <=> NADH + 2 Monodehydroascorbate + H+ (R00095)

Substrates
NADH; H+; monodehydroascorbate

Products
NAD+; ascorbate

Pathways
Ascorbate and aldarate metabolism (map00053)
Metabolic pathways (map01100)

The enzyme described above: monodehydroascorbate reductase (NADH)
EC 1.6.5.4
Class: Oxidoreductases > Acting on NADH or NADPH > With a quinone or similar compound as acceptor
Systematic name: NADH:monodehydroascorbate oxidoreductase
Also called: NADH:semidehydroascorbic acid oxidoreductase; MDHA; semidehydroascorbate reductase; AFR (ambiguous); AFR-reductase; ascorbic free radical reductase; ascorbate free radical reductase; SOR (ambiguous); MDAsA reductase (NADPH); SDA reductase; NADH:ascorbate radical oxidoreductase; NADH-semidehydroascorbate oxidoreductase; ascorbate free-radical reductase; NADH:AFR oxidoreductase; monodehydroascorbate reductase (NADH2)

Orthologs
monodehydroascorbate reductase (NADH) (K08232): Arabidopsis MDAR6, MDHAR, MDAR4, MDAR1, ATMDAR2

History
EC 1.6.5.4 created 1961

References
Schulze HU et al. [The isolation and characterization of a NADH: semidehydroascorbic acid oxidoreductase from Neurospora crassa] Hoppe Seylers Z Physiol Chem 353:1931-42 (1972) PMID:4405497
